# Norchelerythrine
KEGG compound C12226
Also called: 1,2-Dimethoxy-(1,3)benzodioxolo(5,6-c)phenanthridine

## Properties
* Formula: C20H15NO4
* Exact mass: 333.1001
* Mol weight: 333.34

## Cross-references
* CAS: 6900-99-8
* PubChem: 14371
* KNApSAcK: C00024655
* NIKKAJI: J116.962I
